Transport systems of one family in the Transporter Classification Database (Recognized transporters of unknown biochemical mechanism).

The Pseudomonas phage phi6 P9 protein of 90 aas with 2 possible TMSs, a mildly hydrophobic N-terminal TMS and a much more hydrophobic C-terminal TMS. It has been used as an insertion-promoting fusion partner for human membrane proteins expressed in E. coli (Jung et al. 2015).
  Example: P9 protein of Pseudomonas phage phi6
  Protein: P9 (P07581) - Major envelope protein - Pseudomonas phage phi6 (Bacteriophage phi-6) - 1 TMS

This is The Membrane Protein Insertion Fusion Partner (MPI-FP) Family (TC 9.A.65).